Reaction: L-histidine (MNXM1107769) + L-lysine (MNXM1364268) + L-isoleucine (MNXM728337) = H(+) (MNXM1) + His-Lys-Ile (MNXM744745) + 2 H2O (WATER)
Mass and charge balanced.

The same reaction in each source database:
- BiGG: L-Histidine + L-Isoleucine + L-Lysine = 2 H2O H2O + Histidyl-Lysyl-Isoleucine
- VMH: 2 Water + Histidyl-Lysyl-Isoleucine => L-lysine + L-histidine + L-isoleucine

Names: Metabolism (Formation/Degradation) of HisLysIle

Source identifiers: BiGG HISLYSILEr, VMH HISLYSILEr
MetaNetX MNXR158209
